Regulog: ArgR - Bifidobacteriaceae
Species: Bifidobacteriaceae
Database: RegPrecise 3
Biological process: Arginine biosynthesis
Effector: Arginine
Regulator family: ArgR
Regulator type: Transcription factor
Regulation mode: repressor (activator)
Genomes: Bifidobacterium longum NCC2705 (11 genes); Bifidobacterium adolescentis ATCC 15703 (8 genes); Bifidobacterium longum subsp. infantis ATCC 15697 (11 genes); Bifidobacterium bifidum NCIMB 41171 (1 genes); Bifidobacterium dentium Bd1 (8 genes); Bifidobacterium animalis subsp. lactis AD011 (11 genes); Bifidobacterium breve DSM 20213 (11 genes); Bifidobacterium angulatum DSM 20098 (8 genes); Gardnerella vaginalis 409-05 (6 genes); Bifidobacterium gallicum DSM 20093 (13 genes)
Most common sites: CTGTATATACTTGCAT, TTGTATATGTATGCAC, GTGTATAAATATGCTT, GTGCATAAATATACAG, CTGCATAAATATGCAA, ATGCATAAATATACAG

Regulated gene orthologs, most conserved first:
- argG (Argininosuccinate synthase (EC 6.3.4.5)): 10 of 10 genomes (BL1058, BAD_0919, Blon_1875, BbifN4_010100005455, BDP_1290, BLA_1251, BIFBRE_00970, BIFANG_01042, HMPREF0424_0674, BIFGAL_01782)
- argH (Argininosuccinate lyase (EC 4.3.2.1)): 9 of 10 genomes (BL1057, BAD_0918, Blon_1874, BDP_1289, BLA_1252, BIFBRE_00979, BIFANG_01043, HMPREF0424_0675, BIFGAL_01779)
- argR (Arginine metabolism transcriptional regulator ArgR, ArgR family): 9 of 10 genomes (BL1059, BAD_0920, Blon_1876, BDP_1291, BLA_1250, BIFBRE_00969, BIFANG_01040, HMPREF0424_0673, BIFGAL_01783)
- argC (N-acetyl-gamma-glutamyl-phosphate reductase (EC 1.2.1.38)): 8 of 10 genomes (BL1064, BAD_0925, Blon_1881, BDP_1296, BLA_1245, BIFBRE_00964, BIFANG_01035, BIFGAL_01788)
- argJ (Glutamate N-acetyltransferase (EC 2.3.1.35) / N-acetylglutamate synthase (EC 2.3.1.1)): 8 of 10 genomes (BL1063, BAD_0924, Blon_1880, BDP_1295, BLA_1246, BIFBRE_00965, BIFANG_01036, BIFGAL_01787)
- argB (Acetylglutamate kinase (EC 2.7.2.8)): 8 of 10 genomes (BL1062, BAD_0923, Blon_1879, BDP_1294, BLA_1247, BIFBRE_00966, BIFANG_01037, BIFGAL_01786)
- argD (Acetylornithine aminotransferase (EC 2.6.1.11) / N-succinyl-L,L-diaminopimelate aminotransferase (EC 2.6.1.17)): 8 of 10 genomes (BL1061, BAD_0922, Blon_1878, BDP_1293, BLA_1248, BIFBRE_00967, BIFANG_01038, BIFGAL_01785)
- argF (Ornithine carbamoyltransferase (EC 2.1.3.3)): 8 of 10 genomes (BL1060, BAD_0921, Blon_1877, BDP_1292, BLA_1249, BIFBRE_00968, BIFANG_01039, BIFGAL_01784)
- artX (Predicted arginine ABC transporter, substrate-binding protein): 6 of 10 genomes (BL1178, Blon_2021, BLA_1081, BIFBRE_00755, HMPREF0424_1068, BIFGAL_01041)
- artY (Predicted arginine ABC transporter, permease protein): 6 of 10 genomes (BL1177, Blon_2020, BLA_1082, BIFBRE_00756, HMPREF0424_1067, BIFGAL_01042)
- artZ (Predicted arginine ABC transporter, ATP-binding protein): 6 of 10 genomes (BL1176, Blon_2019, BLA_1083, BIFBRE_00757, HMPREF0424_1066, BIFGAL_01043)
